her5 (ZFIN:ZDB-GENE-990415-90)
GO-CAM causal activity model. Organism: Danio rerio.

Annotated activities:
- her5 has DNA-binding transcription factor activity [PMID 12620984]
- her5 acts causally upstream of or within negative regulation of neurogenesis [PMID 15056616]
- her5 acts causally upstream of or within midbrain-hindbrain boundary development [PMID 12620984]
- her5 acts causally upstream of or within endoderm development [PMID 18394596]
- her5 acts causally upstream of or within positive regulation of cyclin-dependent protein serine/threonine kinase activity [PMID 12620984]
- her5 acts causally upstream of or within embryonic organ morphogenesis [PMID 18394596]
- her5 has protein binding [PMID 15590746]
- her5 has protein heterodimerization activity [PMID 15590746]
- her5 has protein homodimerization activity; input her5 [PMID 15590746]
Other statements:
- her5 (located in nucleus) [PMID 12620984]